ONECUT1 (one cut homeobox 1)
Homo sapiens, CollecTRI2

Regulator class: DNA-binding transcription factor
Content: signed links from curated resources and from text mining of abstracts (ExTRI2); counts in brackets are statements of an increase or a decrease

Activated targets (35):
- TP53 (tumor protein p53): ExTRI2 (3 up, 0 down); PMID 24022481, 27538679
- HNF1B (HNF1 homeobox B): ExTRI2 (5 up, 0 down); PMID 11934848, 18097590, 21898486, 14570708, 15693544
- PROC (protein C, inactivator of coagulation factors Va and VIIIa): ExTRI2, TRRUST (3 up, 0 down); PMID 9553065, 10578522
- FOXF1 (forkhead box F1): ExTRI2; PMID 16144835
- TTR (transthyretin): ExTRI2, NTNU Curated (6 up, 0 down); PMID 17223534, 20735474, 8887657, 9441664
- HNF4A (hepatocyte nuclear factor 4 alpha): ExTRI2, TFactS (4 up, 0 down); PMID 9441665, 11585914, 11026552, 10674400
- G6PC1 (glucose-6-phosphatase catalytic subunit 1): ExTRI2 (4 up, 0 down); PMID 16880515, 18459945, 11279202
- AFP (alpha fetoprotein): ExTRI2, GEREDB (3 up, 0 down); PMID 12379144
- CYP51A1 (cytochrome P450 family 51 subfamily A member 1): ExTRI2; PMID 20967225
- PROX1 (prospero homeobox 1): ExTRI2; PMID 19766716
- SLC2A2 (solute carrier family 2 member 2): ExTRI2, NTNU Curated (6 up, 0 down); PMID 11915024, 27538679, 12509444, 16055718
- SLC10A1 (solute carrier family 10 member 1): ExTRI2; PMID 20576918
- SERPINA6 (serpin family A member 6): ExTRI2, GEREDB (2 up, 0 down); PMID 17526725
- FOXM1 (forkhead box M1): ExTRI2; PMID 16618419
- NEUROG3 (neurogenin 3): ExTRI2, NTNU Curated (11 up, 0 down); PMID 10825208, 21786021, 22820919, 12781686, 19766716, 19487809, 20712053, 27899417
- SLCO1A2 (solute carrier organic anion transporter family member 1A2): ExTRI2; PMID 20576918
- PDX1 (pancreatic and duodenal homeobox 1): ExTRI2 (3 up, 0 down); PMID 12781686, 16380477
- SERPINA1 (serpin family A member 1): ExTRI2; PMID 17526725
- GCK (glucokinase): ExTRI2 (4 up, 0 down); PMID 12189444, 20576918
- SOX9 (SRY-box transcription factor 9): ExTRI2; PMID 21898486
- PRL (prolactin): ExTRI2; PMID 20576918
- ISL1 (ISL LIM homeobox 1): ExTRI2; PMID 26447474
- CYP7A1 (cytochrome P450 family 7 subfamily A member 1): ExTRI2 (3 up, 0 down); PMID 15349898, 18511741
- ONECUT3 (one cut homeobox 3): ExTRI2, GEREDB (2 up, 0 down); PMID 18095340, 15381696
- BIRC2 (baculoviral IAP repeat containing 2): ExTRI2; PMID 27936029
- CCND1 (cyclin D1): ExTRI2, NTNU Curated; PMID 16618419, 18511741
- CEBPA (CCAAT enhancer binding protein alpha): ExTRI2; PMID 20967225
- CYP3A4 (cytochrome P450 family 3 subfamily A member 4): ExTRI2 (6 up, 0 down); PMID 23291635, 25451687
- AGRN (agrin): ExTRI2; PMID 23227180
- FOXA1 (forkhead box A1): ExTRI2, GEREDB (2 up, 4 down); PMID 15562441, 12509444
- FOXA3 (forkhead box A3): ExTRI2; PMID 12509444
- MIR122 (microRNA 122): ExTRI2 (3 up, 0 down); PMID 21920465, 26825606, 24531873, 28963035
- SERPINA10 (serpin family A member 10): ExTRI2, GEREDB (2 up, 0 down); PMID 17526725
- FOXA2 (forkhead box A2): ExTRI2, TFactS (17 up, 0 down); PMID 9774514, 9441665, 9441664, 8887657, 16440369, 12509444, 10674400, 11026552 and 2 more
- NRG2 (neuregulin 2): ExTRI2; PMID 23227180

Repressed targets (10):
- ABCC2 (ATP binding cassette subfamily C member 2): ExTRI2; PMID 19010343
- CCN2 (cellular communication network factor 2): ExTRI2, NTNU Curated (0 up, 2 down); PMID 19766716
- CYP2A13 (cytochrome P450 family 2 subfamily A member 13): ExTRI2; PMID 15539409
- HNF1A (HNF1 homeobox A): ExTRI2; PMID 19010343
- MAFA (MAF bZIP transcription factor A): ExTRI2, NTNU Curated (0 up, 9 down); PMID 23775071, 17130469
- MMP7 (matrix metallopeptidase 7): ExTRI2, NTNU Curated (0 up, 2 down); PMID 19766716
- NR3C1 (nuclear receptor subfamily 3 group C member 1): ExTRI2; PMID 10430878
- NUPR1 (nuclear protein 1, transcriptional regulator): ExTRI2, NTNU Curated (0 up, 2 down); PMID 19766716
- OPN4 (opsin 4): ExTRI2; PMID 25313862
- SP2 (Sp2 transcription factor): ExTRI2 (0 up, 2 down); PMID 25653429

Targets with no sign in the literature, given a positive sign by the database's default rules (22):
- XPO1 (exportin 1): ExTRI2; PMID 23867227
- SI (sucrase-isomaltase): ExTRI2, NTNU Curated; PMID 8887657
- MITF (melanocyte inducing transcription factor): TRRUST; PMID 11478782
- NKX2-2 (NK2 homeobox 2): ExTRI2; PMID 34663987
- INS (insulin): GEREDB; PMID 12687336
- CYS1 (cystin 1): ExTRI2; PMID 18097590
- PKHD1 (PKHD1 ciliary IPT domain containing fibrocystin/polyductin): ExTRI2; PMID 18097590
- TGFA (transforming growth factor alpha): NTNU Curated; PMID 16618419
- PCK2 (phosphoenolpyruvate carboxykinase 2, mitochondrial): ExTRI2; PMID 18459945
- CDH2 (cadherin 2): ExTRI2; PMID 26825606
- IGF1R (insulin like growth factor 1 receptor): ExTRI2; PMID 26825606
- ONECUT1 (one cut homeobox 1): NTNU Curated; PMID 16618419
- LCT (lactase): TFactS
- FGF21 (fibroblast growth factor 21): ExTRI2; PMID 27875243
- HSPH1 (heat shock protein family H (Hsp110) member 1): ExTRI2; PMID 20967225
- ALDH3A1 (aldehyde dehydrogenase 3 family member A1): ExTRI2; PMID 20712053
- MMP2 (matrix metallopeptidase 2): ExTRI2; PMID 26825606
- CYP4F3 (cytochrome P450 family 4 subfamily F member 3): ExTRI2; PMID 23291635
- CDH1 (cadherin 1): ExTRI2; PMID 26825606
- NKX6-1 (NK6 homeobox 1): ExTRI2; PMID 34663987
- CCNG1 (cyclin G1): ExTRI2; PMID 26825606
- BICC1 (BicC family RNA binding protein 1): ExTRI2; PMID 25715394
